MNXR133949: reaction in the MetaNetX namespace

Reaction: N-Succinyl-L-histidine = N-Succinyl-D-histidine
Not balanced or not checked.
Compounds:
- N-Succinyl-L-histidine (MNXM164977; sabiorkM:24584), C10H13N3O5, charge 0, SMILES O=C(O)CCC(O)=N[C@@H](CC1=CN=CN1)C(=O)O
- N-Succinyl-D-histidine (MNXM168596; sabiorkM:24571)
EC numbers: 5.1.1

The same reaction in each source database:
- SABIO-RK 9733: N-Succinyl-L-histidine = N-Succinyl-D-histidine
